Organism: Homo sapiens
Source: CORUM
Purification: affinity chromatography technology; cosedimentation through density gradient
Reference: PMID 11713266

Subunits (4):
- SNRPD3 (small nuclear ribonucleoprotein D3 polypeptide): Small nuclear ribonucleoprotein Sm D3
- SNRPD1 (small nuclear ribonucleoprotein D1 polypeptide): Small nuclear ribonucleoprotein Sm D1
- CLNS1A (chloride nucleotide-sensitive channel 1A): Methylosome subunit pICln
- PRMT5 (protein arginine methyltransferase 5): Protein arginine N-methyltransferase 5

Complex: 20S methylosome-SmD complex
PRMT5 and pICln bind only to unmethylated SMD1 and SMD3.
Functions: cytoplasm; protein methylation; protein-containing complex assembly
